Calcium
Lissachatina fulica, Comparative Toxicogenomics Database, MeSH D002118

Interactions in context:
- [Adenosine Diphosphate co-treated with Calcium] results in increased activity of CRP protein (PMID 10840224)
